aldos-2-ulose dehydratase
Rhea reaction RHEA:12100

Enzyme classification: EC 4.2.1.110, aldos-2-ulose dehydratase
Equation: 1,5-anhydro-D-fructose = microthecin + H2O
Left side:
- 1,5-anhydro-D-fructose: CHEBI:16715; formula C6H10O5, charge 0; SMILES O=C1CO[C@H](CO)[C@@H](O)[C@@H]1O
Right side:
- microthecin: CHEBI:51835; formula C6H8O4, charge 0; SMILES O=C1C=CCOC1(O)CO
- H2O [water]: CHEBI:15377; formula H2O, charge 0; SMILES O
Reaction SMILES (left to right): O=C1CO[C@H](CO)[C@@H](O)[C@@H]1O>>O=C1C=CCOC1(O)CO.[H]O[H]
Status: approved, chemically balanced.
Gene Ontology function: GO:0033991 aldos-2-ulose dehydratase activity
Cross-references: KEGG R09696; MetaCyc RXN-14306
Comment: Multi-step reaction: RHEA:15725 and RHEA:13745 Published in: "Presence of microthecin in the red alga Gracilariopsis lemaneiformis and its formation from 1,5-anhydro-D-fructose." Broberg, A., Kenne, L. and Pedersen, M. Phytochemistry 41:151-154 (1996).

Enzymes curated in Swiss-Prot (1 proteins, 1 organisms):
- Phanerodontia chrysosporium (White-rot fungus) (Sporotrichum pruinosum): Aldos-2-ulose dehydratase (P84193; physiological direction left-to-right; experimental; PMID:15716041, PMID:22330145)

Literature: PMID:15110094, PMID:8352649, PMID:16822618, PMID:15716041
